Pathway figure: Transcriptional and metabolic regulation of GSLs during vernalization in cabbage
Paper: Vernalization attenuates age-dependent decline of glucosinolates in cabbage (Brassica oleracea ssp. capitata) through coordinated transcriptomic and metabolomic reprogramming. Heewon Moon, et al. BMC Plant Biol. 2026;26(NA). PMC12990643, F6

Caption: Transcriptional and metabolic regulation of GSLs during vernalization in cabbage. A Schematic pathway showing the major metabolic routes leading to GSL biosynthesis. The left panel represents the methionine-derived aliphatic GSL pathway, including chain elongation, core structure formation, and side chain modification steps. The right panel shows the tryptophan-derived indolic GSL pathway. The expression patterns of in individual cabbage GSL homologous genes are shown at each biosynthetic step in the order NV, V-40D, and AV. The color of cabbage genes indicates their relationship with HPLC data as follows: black, no correlation with HPLC data; red, VIG genes showing a positive correlation with HPLC data; green, VRG genes showing a positive correlation with HPLC data. The color of GSL compound names displayed at the ‘side-chain elongation’ step represents their detection status in the HPLC analysis: black indicates compounds detected by HPLC system, whereas gray indicates compounds not detected. B A schematic model illustrating changes in GSL profiles in cabbage with and without vernalization. Young cabbage seedlings (2 weeks old) contained high levels of aliphatic (2,384.2 nmol·g⁻1) and indolic GSLs (474.1 nmol·g⁻1). As plants aged, in the absence of vernalization, both aliphatic (797.0 nmol·g⁻1) and indolic GSLs (318.4 nmol·g⁻1) showed a substantial decline. In contrast, vernalization markedly attenuated the reduction of aliphatic GSLs (1,906.6 nmol·g⁻1), and the total amount of indolic GSLs even increased following vernalization (696.5 nmol·g⁻.1). The size of each pie chart is proportional to the total amount of aliphatic or indolic GSLs. The total contents of aliphatic or indolic GSLs are indicated below each pie chart in parentheses. Progoitrin (PGT); Glucoraphanin (GRA); Sinigrin (SIN); Gluconapin (GNP); 4-Hydroxyglucobrassicin (4-HGB); Glucoerucin (GER); Glucobrassicin (GBS); 4-Methoxyglucobrassicin (4-MTGB); Neoglucobrassicin (NGB)
